MIBiG BGC0002324: myxochelin B, myxochelin N, myxochelin O, myxochelin P and 2 more

Organism: Archangium violaceum (NCBI taxon 83451)
Biosynthetic class: NRPS, Type I; PKS
Locus: CP069338.1, positions 8359747-8377243
Annotation: completeness unknown, quality questionable.

Compounds
myxochelin B: SMILES NCC(CCCCNC(=O)C1=C(O)C(O)=CC=C1)NC(=O)C1=C(O)C(O)=CC=C1; database ids npatlas:NPA032737
myxochelin N: SMILES O=C(NCCCC[C@@H](CO)NC(=O)C1=CN=CC=C1)C1=CN=CC=C1; database ids npatlas:NPA033290
myxochelin O: SMILES O=C1N[C@@H](CCCCNC(=O)C2=CN=CC=C2)CO1; database ids npatlas:NPA033289
myxochelin P
myxochelin Q
myxochelin A: SMILES C1=CC(=C(C(=C1)O)O)C(=O)NCCCC[C@@H](CO)NC(=O)C2=C(C(=CC=C2)O)O; database ids npatlas:NPA002219

Genes, in cluster order
JQX13_35800 (QRK05497.1; 257 aa, + strand): 2,3-dihydro-2,3-dihydroxybenzoate dehydrogenase. predicted role: biosynthetic; domain order PKS_KR; EC 1.3.1.28
dhbC (JQX13_35805, QRK05498.1; 408 aa, + strand): isochorismate synthase DhbC. predicted role: biosynthetic; domains EntC
JQX13_35810 (QRK05499.1; 550 aa, + strand): (2,3-dihydroxybenzoyl)adenylate synthase. predicted role: biosynthetic, additional; domain order AMP-binding; EC 2.7.7.58
JQX13_35815 (QRK05500.1; 303 aa, + strand): isochorismatase family protein. predicted role: biosynthetic, additional; domain order PP-binding
mxcG (JQX13_35820, QRK05501.1; 1440 aa, + strand): myxochelin non-ribosomal peptide synthetase MxcG. predicted role: biosynthetic; domain order Condensation_Starter - AMP-binding - PCP - TD
JQX13_35825 (QRK13959.1; 459 aa, + strand): 3-deoxy-7-phosphoheptulonate synthase class II. EC 2.5.1.54
mxcH (JQX13_35830, QRK05502.1; 845 aa, + strand): TonB-dependent siderophore myxochelin receptor MxcH. predicted role: transport
JQX13_35835 (QRK05503.1; 412 aa, + strand): hypothetical protein
JQX13_35840 (QRK05504.1; 366 aa, + strand): PepSY domain-containing protein
JQX13_35845 (QRK05505.1; 249 aa, + strand): MotA/TolQ/ExbB proton channel family protein
JQX13_35850 (QRK05506.1; 142 aa, + strand): biopolymer transporter ExbD
JQX13_35855 (QRK05507.1; 280 aa, + strand): TonB family protein

Assembly line
Modules named Unk have no recorded position, so they may be out of order or listed twice.
Module Unk01 on JQX13_35810 (NRPS type1): adenylation selecting nicotinic acid, benzoic acid [Structure-based inference; Feeding study]
Module Unk02 on mxcG (NRPS type1): adenylation selecting lysine [Structure-based inference [PMID 34623817]]

References: PMID 34623817, doi:10.1021/acs.jnatprod.1c00524